Transferred to 1.7.1.2
EC 1.6.6.2
Class: Oxidoreductases > Acting on NADH or NADPH > With a nitrogenous group as acceptor

Comment
Transferred entry: nitrate reductase [NAD(P)H]. Now EC 1.7.1.2, nitrate reductase [NAD(P)H]

History
EC 1.6.6.2 created 1961, deleted 2002
